PTK2 (Homo sapiens): relations recorded in PhosphoSitePlus

PTK2 changes the state of AKT1 [PMID 8978681, 9228007, 9445477, 9690513, 9722592, 10377409 and 1250 more]; BCAR1 [PMID 8621540, 11604500, 12585966, 12601080, 12640026, 15247284 and 30 more]; PXN [PMID 7493940, 7510708, 7527052, 7561682, 7615549, 7963537 and 100 more]; RAC1 [PMID 7479768, 7627555, 7721814, 7753201, 8643598, 8810315 and 157 more].
PTK2 controls phosphorylation of ACTN1 [PMID 11369769, 16291744, 20940419, 21983960, 23454549, 27184836]; AKT1 [PMID 8978681, 9228007, 9445477, 9690513, 9722592, 10377409 and 1247 more]; ATP2B4 [PMID 12540962, 25847233]; BCAR1 [PMID 12601080, 15316024, 15817476, 17016520, 17389395, 20007894 and 23 more]; BECN1 [PMID 24034250, 27994061, 29610308]; CLDN11 [PMID 22461510, 30664792]; CTNNB1 [PMID 15371335, 17052462, 17318191, 20026641, 21237163, 22558232 and 6 more]; GIT1 [PMID 20689073, 22302306]; GRB7 [PMID 19473962]; HDAC5 [PMID 32612176]; ITGB7 [PMID 16874740]; LAT [PMID 11368773, 11395491, 12496416, 15029250, 15100278, 17250586 and 7 more]; NANOG [PMID 22493428]; PIK3R2 [PMID 15951569, 16946300, 17016520, 17360941, 17389395, 17646646 and 39 more]; PXN [PMID 7493940, 7510708, 7527052, 7561682, 7963537, 10807867 and 98 more]; RAC1 [PMID 20736484, 22163037, 34252134]; RET [PMID 8637703, 10445857, 11713247, 11956105, 12444552, 14711813 and 16 more]; SH3GL1 [PMID 16054026]; TRIO [PMID 12551902].
PTK2 has its phosphorylation controlled by AKT1 [PMID 23264741, 24275569]; BMX [PMID 7597091, 10821872, 10958798, 11027591, 11035755, 11313859 and 175 more]; CDK5 [PMID 11160818, 16964243, 17096371, 17117420, 17192257, 17240116 and 33 more]; EGFR [PMID 19369195, 20071362, 20802513, 23716717, 25159151]; FGR [PMID 7597091, 8051157, 8824286, 10753828, 10821872, 10958798 and 318 more]; MARK2 [PMID 8051157, 8824286, 10821872, 10958798, 11027591, 11035755 and 251 more]; MET [PMID 7597091, 8051157, 8824286, 10821872, 10958798, 11027591 and 325 more]; PDGFRB [PMID 19369195, 20071362, 20802513, 23716717, 25159151]; PTK2B [PMID 9182576, 11027591, 12387730, 12871985, 12960434, 15247219 and 18 more]; RET [PMID 7597091, 10208419, 10821872, 10958798, 11027591, 11035755 and 177 more]; ROCK1 [PMID 9182576, 10744763, 15247219, 16760434, 17096371, 20519501]; SRC [PMID 7529876, 7597091, 8051157, 8824286, 9748249, 10446041 and 336 more]; YES1 [PMID 7597091, 10753828, 10821872, 10958798, 11027591, 11035755 and 115 more].
PTK2 has its state changed by AKT1 [PMID 10075725, 10640419, 11054866, 14990993, 16094411, 21266360 and 3 more]; EGFR [PMID 10806474, 15090535, 16239258, 16835357, 19369195, 19625624 and 9 more]; MET [PMID 7529876, 7597091, 8051157, 8824286, 10821872, 10958798 and 328 more]; PDGFRB [PMID 12140745, 14660655, 16124896, 17640567, 17888894, 18594523 and 12 more]; SRC [PMID 7529876, 7597091, 8051157, 8824286, 9388267, 9706149 and 352 more].